Organism: Haloferax volcanii (Halobacterium volcanii)

Sub-pathway: 5,6,7,8-tetrahydrofolate from 7,8-dihydrofolate
Step 1 of 1: Dihydrofolate reductase HdrB, gene hdrB, UniProt Q9UWQ4, EC 1.5.1.3
  (6S)-5,6,7,8-tetrahydrofolate + NADP(+) = 7,8-dihydrofolate + NADPH + H(+) [RHEA:15009] PMID:10760149
  Regulation: Maximum activity at KCl concentration of 0.5 M and activity decreases with increasing concentration of KCl.
  Function: Key enzyme in folate metabolism. Catalyzes an essential reaction for de novo glycine and purine synthesis, and for DNA precursor synthesis.

Pathway: tetrahydrofolate biosynthesis (cofactor biosynthesis) in Haloferax volcanii (Halobacterium volcanii).
